Regulation of rat GSTA2 and NQO1 gene expression
The Nrf2-Antioxidant Response Element Signaling Pathway and Its  Activation by Oxidative  Stress. Truyen Nguyen, et al. J Biol Chem. 2009 May 15;284(20):13291-13295. PMC2679427, F1

Regulation of rat GSTA2 and NQO1 gene expression. Induction of these two detoxication enzymes is regulated at the transcriptional level mediated by two distinct enhancers, XRE and ARE, controlled by the AhR and Nrf2, respectively. β-Naphthoflavone (β-NF), 3-methylcholanthrene (3-MC), and benzo(a)pyrene (B(a)P) induce expression of these genes through two different pathways, directly by activating the AhR, which, following dimerizing with the aryl hydrocarbon receptor nuclear translocator (ARNT), binds to the XRE to activate transcription, and indirectly via the Nrf2-ARE pathway following their biotransformation to a reactive intermediate. Nrf2 dimerizes with a basic region-leucine zipper (bZIP) protein and binds to the ARE to activate gene transcription. Induction via the AhR-XRE pathway appears to represent an early mechanism of defense against the eventual metabolic transformation of the xenobiotics to their reactive forms. TCDD, 2,3,7,8-tetraclorodibenzo-p-dioxin.

Text mining of the figure suggests these Homo sapiens genes: AHR, ARNT, GSTA2, NQO1
Text mining of the figure suggests these Mus musculus genes: Ahr, Arnt, Gsta2, Nqo1, 106821731
